MNXR121628: reaction in the MetaNetX namespace

Reaction: methanesulfonate (MNXM1485) + H(+) (MNXM1) + (Z)-3-hydroxypropyl glucosinolate (MNXM8117) = O2 (MNXM735438) + glucoiberin (MNXM740885) + H2O (WATER)
Mass and charge balanced.
Compounds:
- methanesulfonate (MNXM1485; chebi:25224), CH3O3S, charge -1, SMILES [H]C([H])([H])S(=O)(=O)[O-]
- H(+) (MNXM1; mnx:PROTON), H, charge 1, SMILES [H+]
- (Z)-3-hydroxypropyl glucosinolate (MNXM8117; chebi:183090), C10H18NO10S2, charge -1, SMILES O=S(=O)([O-])O/N=C(/CCCO)S[C@@H]1O[C@H](CO)[C@@H](O)[C@H](O)[C@H]1O
- O2 (MNXM735438; chebi:15379), O2, charge 0, SMILES O=O
- glucoiberin (MNXM740885; metacycM:3-METHYLSULFINYLPROPYL-GLUCOSINOLATE), C11H20NO10S3, charge -1, SMILES CS(=O)CCC/C(=N/OS(=O)(=O)[O-])S[C@@H]1O[C@H](CO)[C@@H](O)[C@H](O)[C@H]1O
- H2O (WATER; mnx:WATER), H2O, charge 0, SMILES [H]O[H]
EC numbers: 1.14.11.M9

The same reaction in each source database:
- MetaCyc RXN-2223: glucoiberin + dioxygen + H2O => 3-hydroxypropyl-glucosinolate + methanesulfonate + H+
- ModelSEED rxn44212: H2O + O2 + Glucoiberin = H+ + methanesulfonate + 3-hydroxypropyl-glucosinolate
